Target: TTPAL
Organism: Homo sapiens
Identifier: Q9BTX7
Protein name: Alpha-tocopherol transfer protein-like

Regulation collected from pathway and interaction resources:
- TGFBR1 (TGF-beta receptor type-1) acts on TTPAL [HPRD, PhosphoPoint; PMID 15761153]
- AR (Androgen receptor) regulates transcription of TTPAL [HTRIdb; PMID 20610535]

Intercellular roles and location: intracellular